EC 3.5.2.3: dihydroorotase (BRENDA) (part 2 of 3)
Reaction: (S)-dihydroorotate + H2O = N-carbamoyl-L-aspartate

Chen, K.F.; Lai, Y.Y.; Sun, H.S.; Tsai, S.J. Transcriptional repression of human cad gene by hypoxia inducible factor-1alpha (2005), Nucleic Acids Res., 33, 5190-5198.
Organisms: Homo sapiens
Inhibitors (-): desferrioxamine (hypoxia causes a decrease in carbamoyl phosphate synthetase-aspartate carbamoyltransferase-dihydroorotase expression incubated under desferrioxamine-induced HIF-1alpha accumulation detected in A293T, IMR32, colo320DM and HeLa cell lines); hypoxia causes a decrease in carbamoyl phosphate synthetase-aspartate carbamoyltransferase-dihydroorotase expression detected in A293T, IMR32, HeLa cell lines and human endometiral stromal cells
Source tissue: HeLa cell; IMR-32 cell; A293T cell, colo320DM; stromal cell
Cloning: human cad promoter cloned into pGL3 basic vector
Purification: human stromal cells

Liang, Y.H.; Liu, X.; Wang, J.; Li, L.; Su, X.D. Protein preperation, crystallization and preliminary X-ray crystallographic studies of dihydroorotase from Bacillus subtilis (2005), Protein Pept. Lett., 12, 717-719.
Organisms: Bacillus subtilis
Crystal structure: at 2.2 A
Cloning: cloned into expression vector pET21-DEST, expression in Escherichia coli
Names used: pyrC

Lee, M.; Maher, M.J.; Guss, J.M. Structure of the T109S mutant of Escherichia coli dihydroorotase complexed with the inhibitor 5-fluoroorotate: catalytic activity is reflected by the crystal form (2007), Acta Crystallogr. Sect. F, F63, 154-161.
Organisms: Escherichia coli
Protein: pyrC (P05020)
Substrates and products: L-dihydroorotate + H2O <=> N-carbamoyl-L-aspartate; N-carbamoyl-L-aspartate <=> L-dihydroorotate + H2O
Inhibitors (-): 5-Fluoroorotate
Variants: T109S (diminished activity)
Crystal structure: in complex with 5-fluoroorotate, hanging drop vapour diffusion method 14-16% PEG 3350, 0.1 M MES pH 6.25, 25 mM MgCl2, 0.2 M KCl and 30% sucrose
Names used: DHOase

Krungkrai, S.R.; Wutipraditkul, N.; Krungkrai, J. Dihydroorotase of human malarial parasite Plasmodium falciparum differs from host enzyme (2008), Biochem. Biophys. Res. Commun., 366, 821-826.
Organisms: Plasmodium falciparum
Substrates and products: L-dihydroorotate + H2O <=> N-carbamoyl-L-aspartate
Inhibitors (-): 5-aminoorotate; 5-bromoorotate; 5-Fluoroorotate; 5-iodoorotate; 5-Methylorotate; Co2+; diethyl dicarbonate (strong inhibition at 1 mM, activity is restored more than 95% when the enzyme is preincubated with both 1 mM diethyl dicarbonate and 5 mM L-carbamoyl-L-aspartate); EDTA and 1,10-phenanthroline have no effect on the enzyme activity; L-carbamoyl-L-aspartate and L-dihydroorotate have no inhibitory effect on the enzyme at the pH 7.4; Orotate; Zn2+ (complete inhibition)
Ki: 0.07 mM for 5-Fluoroorotate (for the ring cleavage reaction); 0.145 mM for 5-Fluoroorotate (for the ring cyclization reaction); 0.16 mM for 5-aminoorotate (for the ring cleavage reaction); 0.302 mM for 5-Methylorotate (for the ring cleavage reaction); 0.44 mM for 5-aminoorotate (for the ring cyclization reaction); 0.56 mM for 5-Methylorotate (for the ring cyclization reaction); 0.66 mM for Orotate (for the ring cyclization reaction); 0.95 mM for Orotate (for the ring cleavage reaction); 1.46 mM for 5-bromoorotate (for the ring cyclization reaction); 2.6 mM for 5-bromoorotate (for the ring cleavage reaction); 2.85 mM for Zn2+; 3.5 mM for 5-iodoorotate (Ki above 3.5 mM, for the ring cleavage reaction); 3.5 mM for 5-iodoorotate (Ki above 3.5 mM, for the ring cyclization reaction); 3.55 mM for Co2+
KM: 0.012 mM for L-dihydroorotate (at pH 6.0); 0.285 mM for N-(aminocarbonyl)-L-aspartic acid (at pH 9.0)
kcat: 0.073 s-1 for N-(aminocarbonyl)-L-aspartic acid (at pH 9.0); 1.492 s-1 for L-dihydroorotate (at pH 6.0)
Specific activity: 0.0014 µmol/min/mg (crude extract); 0.4985 µmol/min/mg (after 356fold purification)
Subunits: monomer (1 * 40000, gel filtration, 75% of the total activity is associated with the monomeric form)
Molecular weight: 40000 Da (gel filtration); 41720 Da (calculated from amino acid sequence); 42000 Da (SDS-PAGE)
pH range: 4-11
pI: 7.45 (calculated from amino acid sequence)
Cloning: expressed in Escherichia coli
Names used: DHOase (the malarial enzyme shares characteristics of both type I and type II DHOases)

Lee, M.; Maher, M.J.; Christopherson, R.I.; Guss, J.M. Kinetic and structural analysis of mutant Escherichia coli dihydroorotases: a flexible loop stabilizes the transition state (2007), Biochemistry, 46, 10538-10550.
Organisms: Escherichia coli
Protein: pyrC (P05020)
Substrates and products: L-dihydroorotate + H2O <=> N-carbamoyl-L-aspartate; N-carbamoyl-L-aspartate <=> L-dihydroorotate + H2O
Metals and ions: Zn2+ (binuclear zinc center)
KM: 1.5 mM for N-(aminocarbonyl)-L-aspartic acid (wild type enzyme, at pH 5.8); 3 mM for N-(aminocarbonyl)-L-aspartic acid (mutant enzyme T110S, at pH 5.8); 4 mM for N-(aminocarbonyl)-L-aspartic acid (mutant enzyme T110A, at pH 5.8); 6 mM for N-(aminocarbonyl)-L-aspartic acid (mutant enzyme T109S, at pH 5.8); 6 mM for N-(aminocarbonyl)-L-aspartic acid (mutant enzyme T110V, at pH 5.8)
kcat: 11.5 s-1 for N-(aminocarbonyl)-L-aspartic acid (mutant enzyme T110A, at pH 5.8); 49.8 s-1 for N-(aminocarbonyl)-L-aspartic acid (mutant enzyme T109S, at pH 5.8); 59.7 s-1 for N-(aminocarbonyl)-L-aspartic acid (mutant enzyme T110S, at pH 5.8); 145.5 s-1 for N-(aminocarbonyl)-L-aspartic acid (mutant enzyme T110V, at pH 5.8); 181.1 s-1 for N-(aminocarbonyl)-L-aspartic acid (wild type enzyme, at pH 5.8)
Variants: deletion mutant DELTA107-116 DHOase shows negligible activity; T109A (decreased activity); T109G (negligible activity); T109S (strongly decreased activity); T109V (strongly decreased activity); T110A (negligible activity); T110S (strongly decreased activity); T110V (negligible activity)
Crystal structure: hanging drop vapour diffusion method with 15-20% polyethylene glycol 3350, 0.1 M MES, pH 6.0-6.5, 75 mM MgCl2, and 150 mM KCl
Purification: Mono Q column chromatography
Names used: DHOase

Lee, M.; Chan, C.W.; Graham, S.C.; Christopherson, R.I.; Guss, J.M.; Maher, M.J. Structures of ligand-free and inhibitor complexes of dihydroorotase from Escherichia coli: implications for loop movement in inhibitor design (2007), J. Mol. Biol., 370, 812-825.
Organisms: Escherichia coli
Protein: pyrC (P05020)
Substrates and products: L-dihydroorotate + H2O <=> N-carbamoyl-L-aspartate; N-carbamoyl-L-aspartate <=> L-dihydroorotate + H2O
Inhibitors (-): 2-oxo-1,2,3,6-tetrahydropyrimidine-4,6-dicarboxylate; 5-Fluoroorotate
Subunits: homodimer (x-ray crystallography)
Crystal structure: crystallized without ligand and in the presence of the inhibitors 2-oxo-1,2,3,6-tetrahydropyrimidine-4,6-dicarboxylate and 5-fluoroorotate, hanging drop vapour diffusion method with 15-20% (w/v) polyethylene glycol 3350, 0.1 M MES (pH 6.0-6.5), 75 mM MgCl2, 150 mM KCl (with ligand) or 20-25% polyethylene glycol 3350, 0.1 M Na HEPES (pH 7) and 0.2 M NaF (without ligand)
Names used: DHOase

Zhang, P.; Martin, P.D.; Purcarea, C.; Vaishnav, A.; Brunzelle, J.S.; Fernando, R.; Guy-Evans, H.I.; Evans, D.R.; Edwards, B.F. Dihydroorotase from the hyperthermophile Aquifex aeolicus is activated by stoichiometric association with aspartate transcarbamoylase and forms a one-pot reactor for pyrimidine biosynthesis (2009), Biochemistry, 48, 766-778.
Organisms: Aquifex aeolicus
Protein: pyrC (O66990) (in noncovalent association with aspartate transcarbamoylase, possible model for the mammalian polypeptide chain CPSase/ATCase/DHOase during pyrimidine biosynthesis)
Substrates and products: N-carbamoyl-L-aspartate <=> dihydroorotate + H2O
Variants: in noncovalent association with aspartate transcarbamoylase, possible model for mammalian polypeptide chain CPSase/ATCase/DHOase during pyrimidine biosynthesis
Subunits: hexamer (noncovalent association with aspartate transcarbamoylase)
Crystal structure: complex of aspartate transcarbamoylase and dihydroorotase
Cloning: expression in Escherichia coli strain BL21
Names used: dihydroorotase

Schroeder, P.E.; Patel, D.; Hasinoff, B.B. The dihydroorotase inhibitor 5-aminoorotic acid inhibits the metabolism in the rat of the cardioprotective drug dexrazoxane and its one-ring open metabolites (2008), Drug Metab. Dispos., 36, 1780-1785.
Organisms: Rattus norvegicus
Substrates and products: N-(2-amino-2-oxoethyl)-N-[(1S)-2-(3,5-dioxo-1-piperazinyl)-1-methylethyl]glycine + H2O => N,N'-[(1S)-1-methyl-1,2-ethanediyl]bis[N-(2-amino-2-oxoethyl)]glycine; N-(2-amino-2-oxoethyl)-N-[(2S)-2-(3,5-dioxo-1-piperazinyl)propyl]glycine + H2O => N,N'-[(1S)-1-methyl-1,2-ethanediyl]bis[N-(2-amino-2-oxoethyl)]glycine
Inhibitors (-): 5-aminoorotic acid
Source tissue: heart; liver
Application: medicine (involved in metabolism of the cardioprotective druc dexrazoxane)
Names used: DHOase; dihydroorotase

Adama, C.; Bernard, S.; Brice, B.; Felix, Y.; Joseph, D. Optimization of biomass and dihydroorotase (DHOase) production by Saccharomyces cerevisiae MNJ3 (pMNJ1) (2009), Afr. J. Biotechnol., 8, 037-041.
Organisms: Saccharomyces cerevisiae
Protein: strain MNJ3
Application: synthesis (growth conditions which maintain DHOase overproduction require supplementation of Yeast Carbon Base with asparagines 5 g/l, glucose 20 g/l at pH 5.5. In this medium DHOase activity decreases with time, thus in terms of DHOase yield, the best time for harvesting cells is reached after 30 to 38 h of growth)

West, T.P. Effect of carbon source on pyrimidine biosynthesis in Pseudomonas oryzihabitans (2010), J. Basic Microbiol., 50, 397-400.
Organisms: Pseudomonas oryzihabitans
Activators (+): following pyrimidine limitation of orotidine 5'-monophosphate decarboxylase mutant strain cells, dihydroorotase and dihydroorotate dehydrogenase activities double while aspartate transcarbamoylase and orotate phosphoribosyltransferase activities are slightly elevated compared to their activities in the mutant strain cells grown on excess uracil
Function: physiological function (following pyrimidine limitation of orotidine 5'-monophosphate decarboxylase mutant strain cells, dihydroorotase and dihydroorotate dehydrogenase activities double while aspartate transcarbamoylase and orotate phosphoribosyltransferase activities are slightly elevated compared to their activities in the mutant strain cells grown on excess uracil)

Wang, C.C.; Tsau, H.W.; Chen, W.T.; Huang, C.Y. Identification and characterization of a putative dihydroorotase, KPN01074, from Klebsiella pneumoniae (2010), Protein J., 29, 445-452.
Organisms: Klebsiella pneumoniae
Protein: pyrC (A6T7D6)
Substrates and products: (S)-dihydroorotate + H2O -> N-carbamoyl-L-aspartate; no substrate: hydantoin, dihydrouracil, phthalimide, and 3-imonoisoindolinone
Inhibitors (-): Cd2+; Co2+; Mn2+; Ni2+; phosphate; Zn2+
IC50: 0.15 mM for Co2+ (pH 9.0, 25°C); 0.16 mM for Cd2+ (pH 9.0, 25°C); 0.19 mM for Zn2+ (pH 9.0, 25°C); 0.24 mM for Mn2+ (pH 9.0, 25°C); 3.29 mM for Ni2+ (pH 9.0, 25°C); 200 mM for phosphate (pH 9.0, 25°C)
KM: 0.04 mM for (S)-dihydroorotate (pH 9.0, 25°C)
Specific activity: 7.14 µmol/min/mg (no addition of metal ions to culture medium, pH 9.0, 25°C); 10.57 µmol/min/mg (presence of Mn2+ in culture medium, pH 9.0, 25°C); 14.46 µmol/min/mg (presence of Ni2+ in culture medium, pH 9.0, 25°C); 22.22 µmol/min/mg (presence of Mg2+ in culture medium, pH 9.0, 25°C); 22.79 µmol/min/mg (presence of Co2+ in culture medium, pH 9.0, 25°C)
Variants: D251A (complete loss of activity); D251E (4fold increase in activity); H140A (complete loss of activity); H178A (complete loss of activity); H17A (complete loss of activity); H19A (complete loss of activity); L103A (complete loss of activity)
Subunits: dimer (2 * 38000, calculated)
Molecular weight: 38000 Da (2 * 38000, calculated); 80000 Da (gel filtration)
Temperature optimum: 60 °C
pH stability: stability decreases in the order pH 8 pH pH 6 pH 9
Thermal stability: 60 °C (half-life above 150 min); 65 °C (half-life 30 min); 70 °C (half-life 8 min)
Cloning: expression in Escherichia coli

Mehboob, S.; Mulhearn, D.C.; Truong, K.; Johnson, M.E.; Santarsiero, B.D. Structure of dihydroorotase from Bacillus anthracis at 2.6 A resolution (2010), Acta Crystallogr. Sect. F, 66, 1432-1435.
Organisms: Bacillus anthracis
Protein: pyrC (Q81WF0)
Crystal structure: to 2.6 A resolution. The overall tertiary structure formed from the TIM-barrel secondary structure motif is conical, with the active site residing at the base of the cone. The active site includes a binuclear Zn center, with two histidine (His59 and His61) and two asparagine (Asp151 and Asp304) residues bound to the more buried first Zn atom and two histidine (178 and231) residues and Asp151 bound to the second Zn atom. The carboxylate side group of Asp151 forms a bridge between the two Zn atoms

Nara, T.; Hashimoto, M.; Hirawake, H.; Liao, C.W.; Fukai, Y.; Suzuki, S.; Tsubouchi, A.; Morales, J.; Takamiya, S.; Fujimura, T.; Taka, H.; Mineki, R.; Fan, C.K.; Inaoka, D.K.; Inoue, M.; Tanaka, A.; Harada, S.; Kita, K.; Aoki, T. Molecular interaction of the first 3 enzymes of the de novo pyrimidine biosynthetic pathway of Trypanosoma cruzi (2012), Biochem. Biophys. Res. Commun., 418, 140-143.
Organisms: Trypanosoma cruzi
Protein: DHOase (O76138)
Subunits: direct intermolecular interactions between carbamoylphosphate synthetase II, aspartate transcarbamoylase, and dihydroorotase, which catalyze the first 3 reaction steps of the de novo pyrimidine biosynthetic pathway
Cloning: expression in Escherichia coli

Peng, W.F.; Huang, C.Y. Allantoinase and dihydroorotase binding and inhibition by flavonols and the substrates of cyclic amidohydrolases (2014), Biochimie, 101, 113-122.
Organisms: Klebsiella pneumoniae
Reaction and mechanism: (S)-dihydroorotate + H2O = N-carbamoyl-L-aspartate (catalytic mechanism, overview)
Substrates and products: (S)-dihydroorotate + H2O -> N-carbamoyl-L-aspartate (absolute substrate specificity); allantoin, hydantoin, and phthalimide are not hydrolyzed by dihydroorotase
Metals and ions: binuclear metal center within the active site
Inhibitors (-): galangin; kaempferol; binding and inhibition of allantoinase dihydroorotase by flavonols and the substrates of other cyclic amidohydrolases, dissociation constants, docking analysis using three-dimensional structure model, PDB ID 3JZE, overview. Hydantoin and allantoin bind to dihydroorotase, but do not affect its activity, no inhibition by phthalimide; myricetin; quercetin
IC50: 0.031 mM for kaempferol (pH 8.0, 25°C, recombinant enzyme); 0.04 mM for myricetin (pH 8.0, 25°C, recombinant enzyme)
KM: Michaelis-Menten kinetics
Function: the enzyme contains four histidine, one aspartate, and one post-carboxylated lysine residue, which are required for metal binding and catalytic activity
pH optimum: 8 (assay at)
Temperature optimum: 25 °C (assay at)
Cloning: recombinant overexpression of His-tagged enzyme in Escherichia coli strain BL21(DE3)
Purification: recombinant His-tagged enzyme from Escherichia coli strain BL21(DE3) by nickel affinity chromatography and dialysis

Truong, L.; Hevener, K.E.; Rice, A.J.; Patel, K.; Johnson, M.E.; Lee, H. High-level expression, purification, and characterization of Staphylococcus aureus dihydroorotase (PyrC) as a cleavable His-SUMO fusion (2013), Protein Expr. Purif., 88, 98-106.
Organisms: Staphylococcus aureus, Staphylococcus aureus MW2
Protein: pyrC (P65907) (methicillin-resistant strain, gene pyrC) [Staphylococcus aureus, Staphylococcus aureus MW2]
Natural substrates and products: (S)-dihydroorotate + H2O <=> N-carbamoyl-L-aspartate [Staphylococcus aureus, Staphylococcus aureus MW2]
Metals and ions: Zn2+ (dihydroorotase enzyme is a di-metalloenzyme that is dependent upon two zinc atoms in the active site for activity) [Staphylococcus aureus]
KM: forward and reverse kinetic rate constants for both tagged and wild-type enzyme, kinetic analysis, overview [Staphylococcus aureus]; 0.118 mM for (S)-dihydroorotate (pH 8.3, 25°C, recombinant detagged enzyme) [Staphylococcus aureus]; 0.167 mM for (S)-dihydroorotate (pH 8.3, 25°C, recombinant tagged enzyme) [Staphylococcus aureus]; 0.334 mM for N-carbamoyl-L-aspartate (pH 8.3, 25°C, recombinant tagged enzyme) [Staphylococcus aureus]; 0.348 mM for N-carbamoyl-L-aspartate (pH 8.3, 25°C, recombinant detagged enzyme) [Staphylococcus aureus]
kcat: 1.55 s-1 for (S)-dihydroorotate (pH 8.3, 25°C, recombinant detagged enzyme) [Staphylococcus aureus]; 1.87 s-1 for (S)-dihydroorotate (pH 8.3, 25°C, recombinant tagged enzyme) [Staphylococcus aureus]; 1.9 s-1 for N-carbamoyl-L-aspartate (pH 8.3, 25°C, recombinant tagged enzyme) [Staphylococcus aureus]; 2.48 s-1 for N-carbamoyl-L-aspartate (pH 8.3, 25°C, recombinant detagged enzyme) [Staphylococcus aureus]
kcat/KM: 5.69 mM-1 s-1 for N-carbamoyl-L-aspartate (pH 8.3, 25°C, recombinant tagged enzyme) [Staphylococcus aureus]; 7.13 mM-1 s-1 for N-carbamoyl-L-aspartate (pH 8.3, 25°C, recombinant detagged enzyme) [Staphylococcus aureus]; 11.2 mM-1 s-1 for (S)-dihydroorotate (pH 8.3, 25°C, recombinant tagged enzyme) [Staphylococcus aureus]; 13.1 mM-1 s-1 for (S)-dihydroorotate (pH 8.3, 25°C, recombinant detagged enzyme) [Staphylococcus aureus]
Specific activity: 0.68 µmol/min/mg (purified recombinant detagged enzyme, pH 8.3, 25°C) [Staphylococcus aureus]
Function: metabolism (third enzyme in the bacterial de novo pyrimidine biosynthesis pathway, overview) [Staphylococcus aureus]
Subunits: homodimer (2 * 46370, sequence calculation) [Staphylococcus aureus]; the His-SUMO tag does not interfere with SaPyrC dimerization [Staphylococcus aureus]
Molecular weight: 46370 Da (2 * 46370, sequence calculation) [Staphylococcus aureus]; 46500 Da (detagged recombinant enzyme, gel filtration) [Staphylococcus aureus]; 60700 Da (His-SUMO-tagged recombinant enzyme, gel filtration) [Staphylococcus aureus]
pH optimum: 6 (cyclization reaction) [Staphylococcus aureus]; 9 (hydrolysis reaction) [Staphylococcus aureus]
Temperature optimum: 25 °C (assay at) [Staphylococcus aureus]
Cloning: gene pyrC, DNA and amino acid sequence determination and analysis, sequence comparison, expression of N-terminal His-SUMO-tagged enzyme in Escherichia coli strain BL21(DE3) with an HRV 3C protease recognition site inserted between the SUMO tag and SaPyrC to allow for improved cleavage by HRV protease, method optimization [Staphylococcus aureus]
Purification: recombinant N-terminal His-SUMO-tagged enzyme SaPyrC from Escherichia coli strain BL21(DE3), by nickel affinity chromatography, dialysis, and His-SUMO tag cleavage through HRV 3C protease, another step of nickel affinity chromatography to remove the tag, followed by ultrafiltration, and gel filtration, to about 95% purity, method optimization, the His-SUMO tag affects enzyme activity slightly [Staphylococcus aureus]
Application: drug development (the essential enzyme is a target for antibacterial drug design) [Staphylococcus aureus]
Names used: pyrC [Staphylococcus aureus]

Tiwari, K.; Kumar, R.; Dubey, V.K. Biochemical characterization of dihydroorotase of Leishmania donovani understanding pyrimidine metabolism through its inhibition (2016), Biochimie, 131, 45-53 .
Organisms: Leishmania donovani, Leishmania donovani BHU 1081
Protein: LdCL_160010900 (H9D0Z2) [Leishmania donovani, Leishmania donovani BHU 1081]
Natural substrates and products: (S)-dihydroorotate + H2O <=> N-carbamoyl-L-aspartate [Leishmania donovani, Leishmania donovani BHU 1081]
Substrates and products: N-carbamoyl-L-aspartate <=> (S)-dihydroorotate + H2O (preferred reaction direction) [Leishmania donovani, Leishmania donovani BHU 1081]
Metals and ions: Zn2+ (a zinc metalloenzyme) [Leishmania donovani]
Inhibitors (-): biotin sulfone [Leishmania donovani]; kaempferol (kaempferol mediates perturbation of the pyrimidine pathway) [Leishmania donovani]; inhibitor docking study, overview [Leishmania donovani]
Ki: 0.0554 mM for biotin sulfone (pH 8.0, 25°C, recombinant enzyme) [Leishmania donovani]; 0.1514 mM for kaempferol (pH 8.0, 25°C, recombinant enzyme) [Leishmania donovani]
KM: Michaelis-Menten kinetics [Leishmania donovani]; 0.0281 mM for N-carbamoyl-L-aspartate (pH 6.0, 25°C, recombinant enzyme) [Leishmania donovani]; 0.6024 mM for (S)-dihydroorotate (pH 8.0, 25°C, recombinant enzyme) [Leishmania donovani]
kcat: 1.1 s-1 for (S)-dihydroorotate (pH 8.0, 25°C, recombinant enzyme) [Leishmania donovani]; 2.1 s-1 for N-carbamoyl-L-aspartate (pH 6.0, 25°C, recombinant enzyme) [Leishmania donovani]
kcat/KM: 1.83 mM-1 s-1 for (S)-dihydroorotate (pH 8.0, 25°C, recombinant enzyme) [Leishmania donovani]; 74.7 mM-1 s-1 for N-carbamoyl-L-aspartate (pH 6.0, 25°C, recombinant enzyme) [Leishmania donovani]
Function: evolution (the enzyme belongs to the amidohydrolase superfamily) [Leishmania donovani]; malfunction (a parallel salvage pathway of pyrimidine biosynthesis exists, since kaempferol cannot completely inhibit the pathway in vivo) [Leishmania donovani]; metabolism (de novo pyrimidine biosynthesis pathway is well developed and functional in protozoan parasite Leishmania donovani. The dihydroorotase (LdDHOase) is the third enzyme of the pathway) [Leishmania donovani]; homology modeling of LdDHOase showing the active site residues, overview [Leishmania donovani]; physiological function (the enzyme catalyzes the reversible cyclization of N-carbamyl aspartate to dihydroorotate) [Leishmania donovani]
Source tissue: promastigote [Leishmania donovani]
Subunits: x * 43900, about, sequence calculation, x* 48000, recombinant His6-tagged enzyme, SDS-PAGE [Leishmania donovani]
pH optimum: 6 ((S)-dihydroorotate formation) [Leishmania donovani]; 8 ((S)-dihydroorotate hydrolysis) [Leishmania donovani]
Temperature optimum: 25 °C (assay at) [Leishmania donovani]
pI: 6 (sequence calculation) [Leishmania donovani]
Cloning: gene DHO, recombinant expression of His6-tagged enzyme in Escherichia coli strain BL21(DE3), subcloning in Escherichia coli strain DH5alpha, quantitative real-time PCR expression analysis [Leishmania donovani]
Purification: recombinant His6-tagged enzyme from Escherichia coli strain BL21(DE3) by nickel affinity chromatography [Leishmania donovani]
Names used: amidohydrolase family protein (UniProt) [Leishmania donovani]; DHO [Leishmania donovani]; LdDHOase [Leishmania donovani]

Prange, T.; Girard, E.; Fourme, R.; Dhaussy, A.C.; Edwards, B.; Vaishnav, A.; Patel, C.; Guy-Evans, H.; Herve, G.; Evans, D.R. Pressure-induced activation of latent dihydroorotase from Aquifex aeolicus as revealed by high pressure protein crystallography (2019), FEBS J., 286, 1204-1213 .
Organisms: Aquifex aeolicus
Protein: pyrC (O66990)
Natural substrates and products: (S)-dihydroorotate + H2O <=> N-carbamoyl-L-aspartate
Metals and ions: Zn2+ (DHOase is a zinc-dependent metalloenzyme, analysis of the catalytic zinc environment, structure, overview. Cys181 is observed bonded to the zinc atom of the catalytic site, with residues 181-187 visible and tethered by the interaction of loop A with other regions of the protein. On one end, the 1200 bar zinc coordination is like in the monoclinic-ap form with the Cys181 recruited again by the zinc atom, instead of the water molecule; the Cys-181 sulfur atom rotates and becomes more and more closely connected to the zinc when pressure increases)
Activators (+): pressure-induced activation of dihydroorotase, overview
Function: malfunction (the replacement of the zinc ligand Cys181 with glycine does not restore the latent catalytic activity suggesting that it plays a minor role in stabilizing loop A); metabolism (dihydroorotase (DHOase) catalyses the third reaction of the de novo pyrimidine biosynthetic pathway, the reversible condensation of carbamylaspartate into dihydroorotate); in the hyperthermophilic bacterium Aquifex aeolicus, aspartate transcarbamylase (ATCase, EC 2.1.3.2) and dihydroorotase (DHOase) are noncovalently associated. Upon dissociation, ATCase keeps its activity entirely while DHOase is totally inactivated. High pressure fully restores the activity of this isolated DHOase. Under high-hydrostatic pressure, at 600 bar, and to a greater extent at 1200 bar, the orthorhombic form of DHOase displays a structure, which includes the Cys-181 bridge of the C2-ap form and some additional residues of the missing loops that become ordered and visible in the electron density
Variants: C181G (site-directed mutagenesis, the mutant does not restore the activity of DHOase that has been isolated from aspartate transcarbamylase (ATCase, EC 2.1.3.2)); D179V (site-directed mutagenesis, the mutant partially restores the activity of DHOase that has been isolated from aspartate transcarbamylase (ATCase, EC 2.1.3.2)); D183G (site-directed mutagenesis, the mutant partially restores the activity of DHOase that has been isolated from aspartate transcarbamylase (ATCase, EC 2.1.3.2))
Crystal structure: crystal structure analysis of the zinc environment at ambient pressure, at 600 bar, and at 1200 bar
Names used: DHOase

Lipowska, J.; Miks, C.D.; Kwon, K.; Shuvalova, L.; Zheng, H.; Lewinski, K.; Cooper, D.R.; Shabalin, I.G.; Minor, W. Pyrimidine biosynthesis in pathogens - structures and analysis of dihydroorotases from Yersinia pestis and Vibrio cholerae (2019), Int. J. Biol. Macromol., 136, 1176-1187 .
Organisms: Vibrio cholerae serotype O1, Vibrio cholerae serotype O1 ATCC 39315, Vibrio cholerae serotype O1 El Tor Inaba N16961, Yersinia pestis
Protein: pyrC (Q9KL24) [Vibrio cholerae serotype O1, Vibrio cholerae serotype O1 ATCC 39315, Vibrio cholerae serotype O1 El Tor Inaba N16961]; pyrC (Q8ZFU4) [Yersinia pestis]
Natural substrates and products: (S)-dihydroorotate + H2O <=> N-carbamoyl-L-aspartate [Yersinia pestis, Vibrio cholerae serotype O1, Vibrio cholerae serotype O1 El Tor Inaba N16961, Vibrio cholerae serotype O1 ATCC 39315]; N-carbamoyl-L-aspartate is preferred as the physiological substrate [Yersinia pestis, Vibrio cholerae serotype O1, Vibrio cholerae serotype O1 El Tor Inaba N16961, Vibrio cholerae serotype O1 ATCC 39315]; N-carbamoyl-L-aspartate <=> (S)-dihydroorotate + H2O [Yersinia pestis, Vibrio cholerae serotype O1, Vibrio cholerae serotype O1 El Tor Inaba N16961, Vibrio cholerae serotype O1 ATCC 39315]
Substrates and products: malate can bind to the active site [Yersinia pestis, Vibrio cholerae serotype O1, Vibrio cholerae serotype O1 El Tor Inaba N16961, Vibrio cholerae serotype O1 ATCC 39315]
Metals and ions: Zn2+ (the active site of VcDHO contains two zinc ions: Znalpha in trigonal bipyramidal coordination and Znbeta in tetrahedral coordination. Each zinc ion is coordinated by two histidine residues, His13 and His15 for Znalpha, and His135 and His173 for Znbeta in VcDHO, structure analysis, overview) [Vibrio cholerae serotype O1]; Zn2+ (the active site of YpDHO contains two zinc ions: Znalpha in trigonal bipyramidal coordination and Znbeta in tetrahedral coordination. Each zinc ion is coordinated by two histidine residues, His17 and His19 for Znalpha, and His140 and His178 for Znbeta in YpDHO, structure analysis, overview) [Yersinia pestis]
Inhibitors (-): 2-oxo-1,2,3,6-tetrahydropyrimidine4,6-dicarboxylate [Vibrio cholerae serotype O1, Yersinia pestis]; L-6-thiodihydroorotate [Vibrio cholerae serotype O1, Yersinia pestis]; malate can bind to the active site [Vibrio cholerae serotype O1, Yersinia pestis]
Function: evolution (the enzyme belongs to the amidohydrolase superfamily) [Vibrio cholerae serotype O1]; evolution (the structure of YpDHO has essentially the same conformation as the structure of DHO from Escherichia coli (EcDHO), the most thoroughly studied bacterial type II DHO. The enzyme belongs to the amidohydrolase superfamily) [Yersinia pestis]; metabolism (the de novo pyrimidine biosynthesis pathway is essential for the proliferation of many pathogens. One of the pathway enzymes, dihydroorotase (DHO), catalyzes the reversible interconversion of N-carbamoyl-L-aspartate to 4,5-dihydroorotate. De novo pyrimidine biosynthesis pathway, overview) [Yersinia pestis, Vibrio cholerae serotype O1]; structure homology modelling using the Plasmodium falciparum enzyme structure as model (PfDHO, UniProtKB ID Q8IKA9) [Yersinia pestis]; structure homology modelling using the Plasmodium falciparum enzyme structure as model (PfDHO,UniProtKB ID Q8IKA9) [Vibrio cholerae serotype O1]
Post-translational modification: VcDHO contains a carboxylated lysine (Kcx) residue in position 96 and two S-oxy cysteine (Csx) residues in positions 259 and 261 [Vibrio cholerae serotype O1]
Subunits: three-dimensional structure of DHO from Vibrio cholerae, structure analysis and comparison, overview [Vibrio cholerae serotype O1]; three-dimensional structure of DHO from Yersinia pestis, structure analysis and comparison, overview. Each subunit has a structure based on the (beta/alpha)8-barrel (TIM-barrel) fold, a characteristic of the amidohydrolase superfamily [Yersinia pestis]
Crystal structure: purified recombinant His-tagged enzyme, enzyme proteolysis before crystallization, sitting drop vapor diffusion technique, mixing of 0.001 ml of 14 mg/ml protein in 20 mM HEPES, pH 7.5, 150 mM NaCl, 10% glycerol, 0.1% sodium azide, 0.5 mM TCEP, and and 20 mM L-citrulline, with 0.0015 ml of crystallization solution containing 133 mM sodium acetate, 67 mM sodium cacodylate-HCl, pH 6.5, 20% w/v PEG 8000, and 2.3% v/v 1-butanol, and equilibration against 0.034 ml of reservoir solution of 1.5 M NaCl, 4-7 days, 16°C, X-ray diffraction structure determination and analysis at 1.95 A resolution, molecular replacement, modelling [Vibrio cholerae serotype O1]; purified recombinant His-tagged enzyme, sitting drop vapor diffusion technique, mixing of 400 nl of 10 mg/ml protein in 20 mM Tris-HCl, pH 7.5, 150 mM NaCl, 10% glycerol, 0.1% sodium azide, and 0.5 mM TCEP, with 400 nl of crystallization solution containing 0.15 M DL-malic acid, pH 7.0, and 20% w/v PEG 3350, equilibration against 0.034 ml of reservoir solution of 1.3 M NaCl, 4-7 days, 16°C, X-ray diffraction structure determination and analysis at 2.4 A resolution, molecular replacement, modelling [Yersinia pestis]
Cloning: gene pyrC, sequence comparisons, recombinant expression of His-tagged enzyme in Escherichia coli strain BL21(DE3) [Yersinia pestis, Vibrio cholerae serotype O1]
Purification: recombinant His-tagged enzyme from Escherichia coli strain BL21(DE3) by nickel affinity chromatography, desalting gel filtration, and ultrafiltration [Yersinia pestis, Vibrio cholerae serotype O1]
Application: drug development (the substantial difference between bacterial and mammalian DHOs makes the bacterial enzyme a promising drug target for disrupting bacterial growth and thus an important candidate to evaluate as a response to antimicrobial resistance on a molecular level) [Yersinia pestis, Vibrio cholerae serotype O1]
Names used: DHO [Yersinia pestis, Vibrio cholerae serotype O1]; pyrC [Yersinia pestis, Vibrio cholerae serotype O1]; type II DHO [Yersinia pestis]; VcDHO [Vibrio cholerae serotype O1]; YpDHO [Yersinia pestis]

Herve, G.; Evans, H.G.; Fernado, R.; Patel, C.; Hachem, F.; Evans, D.R. Activation of latent dihydroorotase from Aquifex aeolicus by pressure (2017), J. Biol. Chem., 292, 629-637 .
Organisms: Aquifex aeolicus
Protein: pyrC (O66990)
Natural substrates and products: (S)-dihydroorotate + H2O <=> N-carbamoyl-L-aspartate; N-carbamoyl-L-aspartate <=> (S)-dihydroorotate + H2O
Activators (+): reversible activation of latent dihydroorotase from Aquifex aeolicus by moderate hydrostatic pressure. Moderate hydrostatic pressure applied to the isolated DHO subunit mimics the complex formation and reversibly activates the isolated subunit in the absence of ATC, suggesting that the loop has been displaced from the active site. This effect of pressure is explained by the negative volume change associated with the disruption of ionic interactions and exposure of ionized amino acids to the solvent (electrostriction). The isolated DHO protein, a 45-kDa monomer, lacks catalytic activity but becomes active upon formation of a dodecameric complex with aspartate transcarbamoylase (ATC, EC 2.1.3.2)
Inhibitors (-): DHCEDD (the peptide corresponds to the sequence 179DHCEDD185, and causes 50% inhibition of the wild-type enzyme); DHCEDDKLA (the peptide corresponds to the sequence 179DHCEDDKLA187, and causes 76% inhibition of the wild-type enzyme); pressure induces irreversible dissociation of the obligate ATC trimer, and as a consequence the DHO is also inactivated. Inhibition of DHO by small peptides that mimic the loop residues
KM: 0.24 mM for N-carbamoyl-L-aspartate (pH 8.0, 74°C, recombinant DHO-ATC complex with mutant DHO E179V); 0.47 mM for N-carbamoyl-L-aspartate (pH 8.0, 74°C, recombinant DHO-ATC complex with mutant DHO E183V); 2.38 mM for N-carbamoyl-L-aspartate (pH 8.0, 74°C, recombinant wild-type DHO-ATC complex); 3.89 mM for N-carbamoyl-L-aspartate (pH 8.0, 74°C, recombinant DHO-ATC complex with mutant DHO C181A); 6.2 mM for N-carbamoyl-L-aspartate (pH 8.0, 74°C, recombinant isolated DHO mutant DHO E179V); 24 mM for N-carbamoyl-L-aspartate (pH 8.0, 74°C, recombinant isolated DHO mutant DHO E183V)
kcat: 3 s-1 for N-carbamoyl-L-aspartate (pH 8.0, 74°C, recombinant isolated DHO mutant DHO E179V); 6.7 s-1 for N-carbamoyl-L-aspartate (pH 8.0, 74°C, recombinant isolated DHO mutant DHO E183V); 9.2 s-1 for N-carbamoyl-L-aspartate (pH 8.0, 74°C, recombinant DHO-ATC complex with mutant DHO E179V); 9.7 s-1 for N-carbamoyl-L-aspartate (pH 8.0, 74°C, recombinant DHO-ATC complex with mutant DHO E183V); 15.5 s-1 for N-carbamoyl-L-aspartate (pH 8.0, 74°C, recombinant DHO-ATC complex with mutant DHO C181A); 62.3 s-1 for N-carbamoyl-L-aspartate (pH 8.0, 74°C, recombinant wild-type DHO-ATC complex)
kcat/KM: 0.28 mM-1 s-1 for N-carbamoyl-L-aspartate (pH 8.0, 74°C, recombinant isolated DHO mutant DHO E183V); 0.48 mM-1 s-1 for N-carbamoyl-L-aspartate (pH 8.0, 74°C, recombinant isolated DHO mutant DHO E179V); 3.98 mM-1 s-1 for N-carbamoyl-L-aspartate (pH 8.0, 74°C, recombinant DHO-ATC complex with mutant DHO C181A); 20.6 mM-1 s-1 for N-carbamoyl-L-aspartate (pH 8.0, 74°C, recombinant DHO-ATC complex with mutant DHO E183V); 26.2 mM-1 s-1 for N-carbamoyl-L-aspartate (pH 8.0, 74°C, recombinant wild-type DHO-ATC complex); 38.3 mM-1 s-1 for N-carbamoyl-L-aspartate (pH 8.0, 74°C, recombinant DHO-ATC complex with mutant DHO E179V)
Function: evolution (dihydroorotase (DHO) is an amidohydrolase that catalyzes the reversible condensation of carbamoyl aspartate to form dihydroorotate in de novo pyrimidine biosynthesis in virtually all organisms. Although the same reaction is catalyzed by all DHOs, the structure, oligomeric organization, and metal content of this family of enzymes is diverse); metabolism (dihydroorotase (DHO) is an amidohydrolase that catalyzes the reversible condensation of carbamoyl aspartate to form dihydroorotate in de novo pyrimidine biosynthesis); the isolated DHO protein, a 45-kDa monomer, lacks catalytic activity but becomes active upon formation of a dodecameric complex with aspartate transcarbamoylase (ATC, EC 2.1.3.2). In the isolated DHO, a flexible loop occludes the active site blocking the access of substrates. The loop is mostly disordered but is tethered to the active site region by several electrostatic and hydrogen bonds. This loop becomes ordered and is displaced from the active site upon formation of DHO-ATC complex. The application of pressure to the complex causes its time-dependent dissociation and the loss of both DHO and ATC activities. Pressure induces irreversible dissociation of the obligate ATC trimer, and as a consequence the DHO is also inactivated
Variants: C181A (site-directed mutagenesis, the mutant shows reduced activity and altered kinetics compared to wild-type); E179V (site-directed mutagenesis, the mutant shows reduced activity and altered kinetics compared to wild-type); E183V (site-directed mutagenesis, the mutant shows reduced activity and altered kinetics compared to wild-type)
Subunits: x * 43000, DHO, SDS-PAGE; enzymes DHO-ATC complex structure, analysis of the quaternary structural organization and interactions between the subunits in the Aquifex aeolicus complex, overview
pH optimum: 8 (assay at)
Temperature optimum: 25-74 °C (assay at)
Cloning: gene pyrC, recombinant expression of wild-type and mutant DHO enzymes in Escherichia coli strain BL21(DE3), coexpression with pyrB encoding with aspartate transcarbamoylase (ATC, EC 2.1.3.2)
Purification: recombinant isolated DHO and DDHO-ATC complex from Escherichia coli strain BL21(DE3) by nickel affinity chromatography
Names used: DHO